MNXR203915: reaction in the MetaNetX namespace

Reaction: 2-O-Methyl-D-xylose [side 1] = 2-O-Methyl-D-xylose [side 2]
Mass and charge balanced. Transport between compartments.

The same reaction in each source database:
- VMH 2OMXYLtex: 2-O-methylxylose (rare sugar in rhamnogalacturonan II) [extracellular] => 2-O-methylxylose (rare sugar in rhamnogalacturonan II) [periplasm]
